brefeldin A-inhibited guanine nucleotide-exchange protein
KEGG ortholog K18442
Symbol: ARFGEF, BIG

[Pathways]
- Endocytosis (map04144)

[Diseases]
- Periventricular nodular heterotopia (H00270)
- Developmental delay with neuropsychiatric disorders (H02685)

[Functional classification]
- KEGG Orthology (KO) > Brite Hierarchies > Protein families: genetic information processing > Membrane trafficking
- Membrane trafficking > Endosome - Golgi transport > Arf GTPases and associated proteins > Arf GTPase associated proteins

[Genes in model organisms]
- Homo sapiens (human): ARFGEF2, ARFGEF1
- Mus musculus (house mouse): Arfgef1, Arfgef2
- Drosophila melanogaster (fruit fly): Sec71
- Caenorhabditis elegans (nematode): agef-1
- Saccharomyces cerevisiae (budding yeast): SEC7
- Arabidopsis thaliana (thale cress): EDA10, AT3G60860, AT4G35380, AT4G38200
- Rattus norvegicus (rat): Arfgef2, Arfgef1
- Danio rerio (zebrafish): arfgef1, arfgef2
- Schizosaccharomyces pombe (fission yeast): sec72, sec71
- Oryza sativa japonica (Japanese rice): 4328595, 4332241, 4341555

[Cross-references]
- GO: 0005085

[References]
- Saeki N et al. BIG1 is a binding partner of myosin IXb and regulates its Rho-GTPase activating protein activity. J Biol Chem 280:10128-34 (2005) doi:10.1074/jbc.M413415200
- Shin HW et al. BIG2, a guanine nucleotide exchange factor for ADP-ribosylation factors: its localization to recycling endosomes and implication in the endosome integrity. Mol Biol Cell 15:5283-94 (2004) doi:10.1091/mbc.E04-05-0388
